Source: MiMeDB, the Microbial Metabolites Database

## Reactions (main precursor => main product)
Water => Hydrogen Ion; enzyme: Beta-(1-->2)glucan export ATP-binding/permease protein NdvA; found in 23 microbes, among them bacilliformis, Agrobacterium tumefaciens, Brucella abortus, Sinorhizobium meliloti, Rhodopseudomonas palustris, Rhizobium leguminosarum, Nitrobacter hamburgensis, Rhizobium etli, Nitrobacter winogradskyi, Bartonella quintana, Bartonella henselae, Agrobacterium vitis, Bradyrhizobium japonicum, Brucella suis, Brucella melitensis, Mesorhizobium japonicum; source RHEA
Water => Hydrogen Ion; enzyme: Metal resistance protein YCF1; found in 2 microbes, among them Saccharomyces cerevisiae; source RHEA
Water => Hydrogen Ion; enzyme: Oligomycin resistance ATP-dependent permease YOR1; found in 1 microbe, among them Saccharomyces cerevisiae; source RHEA
Hydrogen Ion => Water; enzyme: Oligomycin resistance ATP-dependent permease YOR1; found in 1 microbe, among them Saccharomyces cerevisiae; source RHEA

Reaction type: Membrane transport of molecule